A lipid-related gene of Arabidopsis thaliana (LIPID MAPS Proteome Database).

Summary: member of AtCBLs (Calcineurin B-like Calcium Sensor Proteins)

Together, these records describe CBL3, calcineurin B-like 3 (Arabidopsis thaliana).